Diterpenoid biosynthesis (pathway)

ModelSEED model template for human. Each reaction is followed by the functional roles that bring it into a model.

Geranylgeranyl diphosphate <=> PPi + Casbene (rxn01488; conditional)
NADPH + O2 + Kaurenal <=> H2O + NADP + Kaurenic acid (rxn04167; conditional)
NADPH + O2 + H+ + Kaurenic acid <=> H2O + NADP + (-)-Kaur-16-en-7beta-ol-19-oic acid (rxn04168; conditional)
NADPH + O2 + H+ + (-)-Kaur-16-en-7beta-ol-19-oic acid <=> H2O + NADP + 6beta,7beta-Dihydroxykaurenoic acid (rxn04170; conditional)
Geranylgeranyl diphosphate <=> PPi + Taxa-4,11-diene (rxn04179; conditional)
Acetyl-CoA + Taxa-4(20),11(12)-dien-5alpha-ol <=> CoA + Taxa-4(20),11(12)-dien-5alpha-yl acetate (rxn04180; conditional)
NADPH + O2 + H+ + Taxa-4(20),11(12)-dien-5alpha-yl acetate <=> H2O + NADP + 5alpha-Acetoxytaxa-4(20),11(12)-dien-10beta-ol (rxn04182; conditional)
NADPH + O2 + H+ + 5alpha-Acetoxytaxa-4(20),11(12)-dien-10beta-ol => H2O + NADP + 10beta,14beta-dihydroxytaxa-4(20),11-dien-5alpha-yl acetate (rxn16708; gapfilling)
NADPH + O2 + H+ + Taxa-4(20),11(12)-dien-5alpha-ol <=> H2O + NADP + Taxa-4(20),11(12)-dien-5alpha,13alpha-diol (rxn04181; conditional)
Benzoyl-CoA + 10-Deacetyl-2-debenzoylbaccatin III <=> CoA + 10-Deacetylbaccatin III (rxn04183; conditional)
Acetyl-CoA + 10-Deacetylbaccatin III <=> CoA + Baccatin III (rxn04184; conditional)
Baccatin III + beta-Phenylalanoyl-CoA <=> CoA + 3'-N-Debenzoyl-2'-deoxytaxol (rxn12021; conditional)
Geranylgeranyl diphosphate => PPi + Fusicocca-2,10(14)-diene (rxn15987; gapfilling)
NADPH + O2 + H+ + ent-Isokaurene => H2O + NADP + ent-2alpha-Hydroxyisokaurene (rxn16702; gapfilling)
3 NADPH + 3 O2 + 2 H+ + 9beta-Pimara-7,15-diene => 4 H2O + 3 NADP + 9beta-Pimara-7,15-dien-19-oate (rxn16706; gapfilling)
9beta-Pimara-7,15-dien-19-oate <=> 3beta-Hydroxy-9beta-pimara-7,15-diene-19,6beta-olide (rxn15983; gapfilling)
NAD + 3beta-Hydroxy-9beta-pimara-7,15-diene-19,6beta-olide <=> NADH + H+ + Momilactone A (rxn14153; conditional)
  requires: momilactone-A synthase (EC 1.1.1.295)
NADPH + O2 + H+ + ent-Cassa-12,15-diene => H2O + NADP + ent-11beta-Hydroxycassa-12,15-diene (rxn16707; gapfilling)
H2O + Geranylgeranyl diphosphate => PPi + (13E)-Labda-7,13-dien-15-ol (rxn16714; gapfilling)
3 NADPH + 3 O2 + 2 H+ + Stemod-13(17)-ene => 4 H2O + 3 NADP + syn-Stemoden-19-oate (rxn16759; gapfilling)
H2O + Geranylgeranyl diphosphate => (13E)-8alpha-hydroxylabda-13-en-15-yl diphosphate (rxn22126; gapfilling)
NADP + 3beta-Hydroxy-9beta-pimara-7,15-diene-19,6beta-olide <=> NADPH + H+ + Momilactone A (rxn14239; conditional)
  requires: momilactone-A synthase (EC 1.1.1.295)